krt1-11b (ZFIN:ZDB-GENE-060316-2)
GO-CAM causal activity model. Organism: Danio rerio.

Annotated activities:
- ZDB-GENE-060316-2 acts causally upstream of or within cellular response to xenobiotic stimulus [direct assay: PMID 18618001]